Protein: MFF (mitochondrial fission factor)
Organism: Homo sapiens
Source: PhosphoSitePlus regulatory sites
Protein type: Membrane protein, integral; Mitochondrial
UniProt: Q9GZY8

Modified sites with a known effect (8):
- K151 ubiquitylation: IRAVGRLkRERSMSE | domain Miff | function: protein degradation | note: PARK2 mediated lysosomal degradation of MFF | PMID 31112535
- S155 phosphorylation: GRLKRERsMSENAVR | domain Miff | function: ubiquitination | process: cell cycle regulation; carcinogenesis, induced; cell growth, induced; transcription, induced | note: inhibits ubiquitination and induces stability of Cyclin B1; induce VDAC1 oligomerization | PMID 34010649; 35316673
- S157 phosphorylation: LKRERSMsENAVRQN | domain Miff | function: molecular association, regulation | protein binding: 14-3-3 beta (induced) | note: mutation of this site prevents 14-3-3 binding (pan-14-3-3 antibody) | PMID 21725060
- S172 phosphorylation: GQLVRNDsLWHRSDS | domain Miff | function: ubiquitination | process: cell cycle regulation; carcinogenesis, inhibited; autophagy, induced; cell growth, inhibited; cell growth, induced | PMID 34010649; 36481655
- K251 ubiquitylation: SLRRQIIkLNRRLQL | domain Miff | function: molecular association, regulation | process: autophagy, induced | protein binding: SQSTM1 (induced) | note: promotes p62/SQSTM1 recruitment during mitochondrial  depolarization | PMID 26008206
- S275 phosphorylation: DNVRYGIsNIDTTIE | domain Miff | function: ubiquitination | process: cell cycle regulation; cell growth, induced | note: inhibits ubiquitination and induces stability of Cyclin B1 | PMID 34010649
- K302 ubiquitylation: SLRRQIIkLNRRLQL | domain Miff | function: protein degradation | note: PARK2 mediated lysosomal degradation of MFF | PMID 31112535
- K302 succinylation: SLRRQIIkLNRRLQL | function: protein stabilization | process: carcinogenesis, induced | note: succinylation of K302 protects against ubiquitylation and degradation, progression of ovarian cancer | PMID 37291333
